Possible Homo sapiens genes, matched automatically to the figure's text: AN, MAL, NHS

Caption: Structures of complementary MORF1 and MORF2, and schematic illustration of the preparation of two pairs of DFMT nanoconjugates: A) Fab′-MORF1 and Fab′-MORF1-Cy5; B) P-(MORF2)x and P-(MORF2)x-Cy3; C) 3′-end modification of MORF1; D) 3′-end modification of MORF2.
Paper: Drug-Free Macromolecular Therapeutics Induce Apoptosis via Calcium Influx and Mitochondrial Signaling Pathway. Lian Li, et al. Macromol Biosci. ;18(1):10.1002/mabi.201700196. PMC5912161, F1
Pathway figure: Drug-Free Macromolecular Therapeutics Induce Apoptosis via Calcium Influx and Mitochondrial Signaling Pathway
